Ethylene Oxide
Rangifer tarandus, Comparative Toxicogenomics Database, MeSH D005027

Ethylene Oxide results in decreased activity of protein:
- BMP1 (PMID 15224167)
